# ZZ-type zinc finger-containing protein 3
KEGG ortholog K24536
Symbol: ZZZ3

Functional classification
KEGG Orthology (KO) > Brite Hierarchies > Protein families: genetic information processing > Chromosome and associated proteins
Chromosome and associated proteins > Eukaryotic type > Histone modification proteins > HAT complexes > ATAC complex

Genes in model organisms
Homo sapiens (human): ZZZ3
Mus musculus (house mouse): Zzz3
Drosophila melanogaster (fruit fly): Atac1
Rattus norvegicus (rat): Zzz3
Danio rerio (zebrafish): zzz3

References
Mi W et al. The ZZ-type zinc finger of ZZZ3 modulates the ATAC complex-mediated histone acetylation and gene activation. Nat Commun 9:3759 (2018) PMID:30217978
